Candidate Homo sapiens genes, from OCR of the figure and alias matching: PIWIL1, DNMT1, PTEN, MTOR, CDH1, BMI1, NANOG, CDH2

Caption: Aberrant expression of PIWIL1 mediates tumorigenesis and progression. PIWIL1 controls the expression of numerous downstream targets (such as PTEN, DNMT1, Pinin, p21, E-cadherin, BMI1, Stathmin1, Cyclin D1, OCT4, NANOG, MMP-2, MMP-9, Vimentin, and N-cadherin) involved in biological processes that are crucial for PIWIL1-dependent tumor promotion (including cell proliferation, EMT, migration, invasion, cancer stem-like properties, chemoresistance, tumorigenesis and metastasis). PIWIL1 epigenetically silences the expression of PTEN (a novel inhibitor of the PI3K/AKT pathway) by promoting DNA hypermethylation of the promoter of PTEN.
Paper: Critical Roles of PIWIL1 in Human Tumors: Expression, Functions, Mechanisms, and Potential Clinical Implications. Peixin Dong, et al. Front Cell Dev Biol. 2021;9:656993. PMC7952444, F4
Pathway figure: Aberrant expression of PIWIL1 mediates tumorigenesis and progression
